Gene list: SKIRYCZ_OSMOTIC-STRESS_DIFF
Species: Arabidopsis thaliana
Database: PlantGSEA
Description: Genes involved in the biological processes affected by osmotic stress Expression changes are presented as log (Table 1 PubmedID:19906889)
Collection: Literature

Genes (39):
AAO2, AO1, AT1G33590, AT4G01700, CER1, COR15A, COR15B, CYP71A13, CYP79B2, CYP79B3, CYP81F2, CYP83B1, ERD10, ERD3, ERD7, FLS1, GSTF10, KCR1, KCS1, KCS6, LEA14, LP1, LTI65, LTI78, LTP2,
MLO12, MLO3, MLO6, MPK2, MPK3, MYB51, PAP1, PEN2, PR5, RD22, TT4, WRKY15, WRKY33, WRKY53
